Nucleotide metabolism
Organism: Homo sapiens
Source: UniProt keyword, keyword

Members (26):
1. ADA, AK9, AMPD1, AMPD2, AMPD3, ASMTL, DNPH1, DUT, ITPA, MAPDA, NME1, NME2, NME2P1, NME3, NME4, NME6, NT5C, NT5C1A, NT5C1B, NT5C2, NT5C3A, NT5C3B, NT5M, NUDT16, NUDT18, PUDP